Ppp2r2a: innate immunity interactions
Curated in InnateDB. Organism: Mus musculus.

Complex of 4 interactors (physical interaction). anti bait coimmunoprecipitation, fibroblast, PMID 12932319